RNAi mechanism in plants
RNA Interference in Plant Interactions with Pathogenic Microorganisms: A Weapon or a Liability?. Artemii Ivanov, et al. Curr Issues Mol Biol. 2026 Jan;48(1). PMC12839564, F1

Schematic representation of the RNAi mechanism in plants. Blue arrows indicate the miRNA pathway, while red arrows indicate the secondary siRNA pathway. The specific RNAi outcome depends on the RNA substrate (pre-miRNA or dsRNA), its origin, the specific DCL protein responsible for processing, and the AGO protein that binds the resulting sRNA. Target mRNA slicing by the RISC is required to prime secondary siRNA production [4]. Abbreviations: DCL, Dicer-like protein; AGO, Argonaute protein; RDR, RNA-dependent RNA polymerase; RISC, RNA-induced silencing complex
